Gene cluster studied by experiment.
Organism: Bacteroides cellulosilyticus
Genome: CP012801.1, 3674190-3695070
Loci: BcellWH2_02906-BcellWH2_02915
Evidence: RNA-Seq
PMID: 23976882

Genes in order:

BcellWH2_02906 (todS_18), 1-4104 (-): transcription factor, HTH_AraC,DBD-SUPERFAMILY + 0035607,DBD-SUPERFAMILY + 0035607
BcellWH2_02907 (xsa_3), 4115-5446 (-): CAZyme, GH43_2 + CBM6
BcellWH2_02908 (xyl3A_3), 5708-8314 (-): CAZyme, GH3
BcellWH2_02909, 8363-9421 (-): CAZyme, GH43_17
BcellWH2_02910, 9586-12063 (-): CAZyme, GH9
BcellWH2_02911, 12392-14128 (-): SusD family protein
BcellWH2_02912, 14152-17283 (-): transporter, TC 1.B.14.6.1
BcellWH2_02913 (abn-ts_3), 17543-18994 (-): CAZyme, GH43_7 + GH43_7
BcellWH2_02914, 18997-19695 (-): hypothetical protein
BcellWH2_02915 (axe1-6A_2), 19724-20881 (-): CAZyme, CE1

Name of this entry: arabinoxylan degradation locus of Bacteroides cellulosilyticus (PUL0545).